TMEM208 (Homo sapiens): relations recorded in Comparative Toxicogenomics Database
Gene-to-gene relations here were derived automatically, often by joining two papers through a shared chemical. They need not mean that one gene acts on the other.

TMEM208 has its expression controlled by INS [PMID 28628672].
TMEM208 has its state changed by AQP7 [PMID 11972053, 32406909]; AQP9 [PMID 11972053, 19341753, 32406909]; AS3MT [PMID 28537708, 32406909]; CTSL [PMID 23968587, 32406909]; GSTO1 [PMID 16930657, 32406909]; PNP [PMID 12928150, 19248796, 32406909]; SLCO1B1 [PMID 16479312, 32406909].
TMEM208 is affected by 2-methylcholine [PMID 21179406]; 3-isobutyl-1-methyl-7H-xanthine [PMID 28628672]; 5-aza-2'-deoxycytidine [PMID 23300844]; CGP 52608 [PMID 28238834]; Copper [PMID 24690739]; Delta(9)-tetrahydrocannabinol [PMID 29691375]; Lactic Acid [PMID 30851411]; N(alpha)-methyl-L-tryptophan [PMID 31054353]; Vitamin E [PMID 19244175]; arsenite(3-) [PMID 32406909]; atrazine [PMID 22378314]; benzo[a]pyrene [PMID 27901495]; bisphenol F [PMID 28628672]; cisplatin [PMID 23300844]; cyclosporin A [PMID 20106945, 27989131]; dexamethasone [PMID 28628672]; dicrotophos [PMID 28302478]; disodium selenite [PMID 18175754]; disulfiram [PMID 24690739]; doxorubicin [PMID 29803840]; indometacin [PMID 28628672]; isotretinoin [PMID 20436886]; quercitrin [PMID 25193878]; valproic acid [PMID 29154799].
TMEM208 is in a complex with G3BP1; RORA.